# Type IVb pilin, Flp Type IVb pilin, Flp (flp, PA4306)

Organism: Pseudomonas aeruginosa PAO1
Location: Cytoplasmic Membrane